Relations of Homo sapiens CYP3A7-CYP3A51P in Comparative Toxicogenomics Database, through Pathway Commons

CYP3A7-CYP3A51P is affected by urethane [PMID 28818685].